Caption: Workflow diagram of this study.
Paper: Revealing Calcium Signaling Pathway as Novel Mechanism of Danhong Injection for Treating Acute Myocardial Infarction by Systems Pharmacology and Experiment Validation. Siyu Guo, et al. Front Pharmacol. 2022;13:839936. PMC8905633, F1
Pathway figure: Revealing Calcium Signaling Pathway as Novel Mechanism of Danhong Injection for Treating Acute Myocardial Infarction by Systems Pharmacology and Experiment Validation
